UGT1A1 (Homo sapiens): relations recorded in KEGG
These relations were computed from reaction records, so a cited paper may support only one of the underlying steps.

UGT1A1 catalyses a step that follows the step catalysed by ENTPD3; EXTL3; GBGT1; GCNT3; GCNT4; PLOD3; PNPT1.
UGT1A1 catalyses a step that precedes the step catalysed by AK3; ENTPD3; ENTPD5; EXTL3; GBGT1; GCNT3; GCNT4; PLOD3; PNPT1.